Succinate dehydrogenase [ubiquinone] cytochrome b subunit, mitochondrial (SDH3, YKL141W, UniProt P33421)

Organism: Saccharomyces cerevisiae S288C
Location: Mitochondrion inner membrane; Multi-pass membrane protein
General function: Energy production and conversion
Specific function: Membrane-anchoring mono-heme cytochrome b subunit of succinate dehydrogenase (SDH) that is involved in system II of the mitochondrial electron transport chain and is responsible for transferring electrons from succinate to ubiquinone (coenzyme Q). SDH3 and SDH4 form the membrane dimer that anchors the catalytic dimer formed by SDH1 and SDH2 to the matrix surface of the mitochondrial inner membrane. Electrons originating from the catalytic dimer enter the membrane dimer for ubiquinone reduction

Gene Ontology
Component: plasma membrane part; plasma membrane succinate dehydrogenase complex; cell part; membrane; membrane part
Function: catalytic activity; oxidoreductase activity; electron carrier activity; oxidoreductase activity, acting on the CH-CH group of donors; succinate dehydrogenase activity
Process: metabolic process; cellular metabolic process; cofactor metabolic process; coenzyme metabolic process; acetyl-CoA metabolic process; acetyl-CoA catabolic process; tricarboxylic acid cycle

References
PMID 1574929, PMID 8195189, PMID 8196765, PMID 17322287, PMID 8152421, PMID 10446163, PMID 11803020, PMID 14562106, PMID 14672930, PMID 14672929